tRNA with a 3' CCA end (cpd20345) in ModelSEED biochemistry

formula C38H49N11O30P4R2, charge -4

KEGG C19085

Formed in:
- ATP + 2 CTP + tRNA precursor <=> 3 PPi + tRNA with a 3' CCA end (rxn16219, EC 2.7.7.72)
- ATP + tRNA with a 3' CC end <=> PPi + tRNA with a 3' CCA end (rxn16223, EC 2.7.7.72)